A KEGG ortholog group

[Pathways]
  Two-component system (map02020)
  Bacterial chemotaxis (map02030)

[Functional classification]
  KEGG Orthology (KO) > Brite Hierarchies > Protein families: signaling and cellular processes > Bacterial motility proteins
  Bacterial motility proteins > Flagellar system > Chemotaxis proteins > MCPs

The ortholog described above: aerotaxis receptor
KEGG ortholog K03776
Symbol: aer

[Genes in model organisms]
  Escherichia coli K-12 MG1655: aer
  Pseudomonas aeruginosa PAO1: aer

[Cross-references]
  COG: COG0840 COG2202

[References]
  Bibikov SI et al. A signal transducer for aerotaxis in Escherichia coli. J Bacteriol 179:4075-9 (1997) PMID:9190831
  Rebbapragada A et al. The Aer protein and the serine chemoreceptor Tsr independently sense intracellular energy levels and transduce oxygen, redox, and energy signals for Escherichia coli behavior. Proc Natl Acad Sci U S A 94:10541-6 (1997) PMID:9380671
